Organism: Salinibacter ruber (strain DSM 13855 / M31)

Sub-pathway: AMP from IMP
Step 1 of 2: Adenylosuccinate synthetase, gene purA (SRU_1827), UniProt Q2S1J1, EC 6.3.4.4
  IMP + L-aspartate + GTP = N(6)-(1,2-dicarboxyethyl)-AMP + GDP + phosphate + 2 H(+) [RHEA:15753]
  Cofactors: Mg(2+)
  Location: Cytoplasm
  Evidence for the pathway: by sequence model

Pathway: AMP biosynthesis via de novo pathway (purine metabolism) in Salinibacter ruber (strain DSM 13855 / M31).
